Target: GMEB2
Organism: Homo sapiens
Identifier: Q9UKD1
Protein name: Glucocorticoid modulatory element-binding protein 2

Regulation collected from pathway and interaction resources:
Binding partners, no direction known: ATXN1 [HPRD, HuRI, IntAct, SPIKE; PMID 16713569, 32296183]; GMEB1 [HINT, HPRD, SPIKE; PMID 10894151, 33961781, 10523663, 16713569]; GMEB2 [HINT, HuRI; PMID 10894151]

Intercellular roles and location: intracellular